Curated chemical-gene interactions, Comparative Toxicogenomics Database
Organism: Rattus norvegicus

Interactions in context:
- the compound inhibits the reaction [[Streptozocin co-treated with Dietary Fats] results in decreased expression of ADIPOQ protein] (PMID 24854284)
- the compound inhibits the reaction [[Streptozocin co-treated with Dietary Fats] results in decreased activity of CAT protein] (PMID 24854284)
- the compound inhibits the reaction [[Streptozocin co-treated with Dietary Fats] results in increased activity of GPT protein] (PMID 24854284)
- the compound analog inhibits the reaction [Famotidine results in decreased expression of HSPA1A protein] (PMID 16945336)
- the compound analog inhibits the reaction [Omeprazole results in decreased expression of HSPA1A protein] (PMID 16945336)
- the compound inhibits the reaction [[Streptozocin co-treated with Dietary Fats] results in decreased expression of INS1 protein] (PMID 24854284)
- the compound inhibits the reaction [[Streptozocin co-treated with Dietary Fats] results in increased expression of LEP protein] (PMID 24854284)
- the compound inhibits the reaction [[Streptozocin co-treated with Dietary Fats] results in increased expression of TNF protein] (PMID 24854284)

Effects on cell and tissue processes:
- the compound inhibits the reaction [[Streptozocin co-treated with Dietary Fats] results in decreased glutathione biosynthetic process], in Plasma (PMID 24854284)
- the compound inhibits the reaction [[Streptozocin co-treated with Dietary Fats] results in decreased glutathione peroxidase activity], in Serum (PMID 24854284)
- the compound inhibits the reaction [[Streptozocin co-treated with Dietary Fats] results in decreased superoxide dismutase activity], in Serum (PMID 24854284)

Compound: Zinc Compounds (MeSH D017967)
